*Nicotinate and Nicotinamide Metabolism in Trypanosoma cruzi Dm28c
Subsystem of iIS312_Amastigote, a genome-scale metabolic model of Trypanosoma cruzi Dm28c. It holds 2 reactions and 2 genes.

reaction | equation | compartment | EC | gene rule | PMID
NAD kinase | ATP C10H12N5O13P3 + NAD+ → ADP C10H12N5O10P2 + H+ + NADP+ | cytosol | 2.7.1.23 | TCDM_01819 | -
NAPRTase (rev) | H+ + Nicotinate + 5-Phospho-alpha-D-ribose 1-diphosphate ⇌ Nicotinate D-ribonucleotide + Diphosphate | cytosol | 2.4.2.11 | TCDM_04910 | -